Causal activity model. Organism: Danio rerio.

1. activity of trrap [mutant phenotype: PMID 34934055]
   is causally upstream of or within regulation of odontogenesis [mutant phenotype: PMID 34934055]
2. activity of trrap [mutant phenotype: PMID 34934055]
   is causally upstream of or within cartilage morphogenesis [mutant phenotype: PMID 34934055]
Other statements:
- cartilage morphogenesis
- molecular_function
- regulation of odontogenesis
- trrap

Gene products: trrap

Model: Regulation of odontogenesis enabled by trrap Drer